PIP5K1B-PI4K2A complex
Homo sapiens, CORUM

Wnt3a is able to induce the binding of Dvl to the PIP5K1B and PI4K2A complex, leading to a more stable interaction between PIP5K1B and PI4K2A.

Synonyms: PIP5KI-PI4KII complex
Functions: phosphatidylinositol kinase activity
Cell line: HEK293 cells
Purification: coimmunoprecipitation
Reference: PMID 19561074

Subunits (2):
- PI4K2A (phosphatidylinositol 4-kinase type 2 alpha): Phosphatidylinositol 4-kinase type 2-alpha
- PIP5K1B (phosphatidylinositol-4-phosphate 5-kinase type 1 beta): Phosphatidylinositol 4-phosphate 5-kinase type-1 beta
